Regulon: NrdR regulon
Species: Anaerocellum thermophilum DSM 6725
Database: RegPrecise 3
Biological process: Deoxyribonucleotide biosynthesis
Effector: Deoxyribonucleotides
Regulator family: NrdR
Regulator locus tag: Athe_1510
Regulog: NrdR - Thermoanaerobacterales
Regulator type: Transcription factor
Regulation mode: repressor
Size: 1 genes in 1 operons
Method: comparative genomics reconstruction; positions are relative to the first gene's start codon

Regulated operons:
Operon nrdD
  Sites: ATATAATATATTGTGC at -127 (score 4.7); ACACAATATATAGTGG at -95 (score 5.6)
  nrdD (Athe_0548): Ribonucleotide reductase of class III (anaerobic), large subunit (EC 1.17.4.2)
